Relations of Homo sapiens LINC02897 in Comparative Toxicogenomics Database, through Pathway Commons

LINC02897 is affected by S-(1,2-dichlorovinyl)-L-cysteine [PMID 35811015]; benzo[a]pyrene [PMID 27901495]; lipopolysaccharide [PMID 35811015]; sunitinib [PMID 31533062]; urethane [PMID 28818685].